Curated chemical-gene interactions, Comparative Toxicogenomics Database
Organism: Hydra vulgaris

The compound results in decreased expression of mRNA:
- CAT (PMID 22521743)

Compound: sodium arsenate (MeSH C009277)
